MNXR153927: 3-hydroxyacyl-[acyl-carrier-protein] dehydratase ((11Z)-n-C18:1)

Reaction: Trans-3-cis-11-Vacceoyl-[acyl-carrier-protein] + H2O = (R)-3-hydroxy-cis-vacc-11-enoyl-[acyl-carrier protein]
Not balanced or not checked.

The same reaction in each source database:
- BiGG 3HAD181_h (3-hydroxyacyl-[acyl-carrier-protein] dehydratase ((11Z)-n-C18:1)): H2O H2O + Trans-3-cis-11-Vacceoyl-[acyl-carrier-protein] = (R)-3-hydroxy-cis-vacc-11-enoyl-[acyl-carrier protein]
